Organism: Saccharomyces cerevisiae S288C
EC: 1.11.1.5
Location: Mitochondrion matrix
General function: Involved in peroxidase activity
Specific function: Destroys radicals which are normally produced within the cells and which are toxic to biological systems

Metabolites
Hydrogen peroxide; water

Gene Ontology
Function: ion binding; cation binding; metal ion binding; transition metal ion binding; iron ion binding; heme binding; antioxidant activity; peroxidase activity; binding
Process: oxidation reduction; response to stimulus; response to stress; response to oxidative stress; metabolic process

References
PMID 6294090, PMID 8196765, PMID 17322287, PMID 6257176, PMID 6286684, PMID 2851317, PMID 14562106, PMID 18407956, PMID 6092361, PMID 2169873, PMID 8384877, PMID 8673607, PMID 10722697, PMID 11170452

Protein: Cytochrome c peroxidase, mitochondrial (CCP1, YKR066C, UniProt P00431); also called CCP